HIV gp120 to TNF-NFKB signaling pathway
KEGG network element N00441, Homo sapiens
Type: Pathogen

## Definition
Env -> TNFRSF1A -> (RIPK1+TRADD+TRAF2/5) -> (TAB1/2/3+TAK1) -> IKK -> NFKBIA -> NFKB

## Steps
1. Env (env) activates TNFRSF1A.
2. TNFRSF1A activates (RIPK1+TRADD+TRAF2/5) (RIPK1+TRADD+(TRAF2, TRAF5)).
3. (RIPK1+TRADD+TRAF2/5) activates (TAB1/2/3+TAK1) ((TAB1, TAB2, TAB3)+MAP3K7).
4. (TAB1/2/3+TAK1) activates IKK (CHUK+IKBKB+IKBKG).
5. IKK acts upstream of NFKBIA.
6. NFKBIA acts upstream of NFKB (NFKB1+RELA).

## Perturbants
- K19287 (Env)  gp160; HIV-1 envelope glycoprotein gp160

## Genes
- TNFRSF1A; TNF receptor superfamily member 1A (GeneID 7132)
- RIPK1; receptor interacting serine/threonine kinase 1 (GeneID 8737)
- TRADD; TNFRSF1A associated via death domain (GeneID 8717)
- TRAF2; TNF receptor associated factor 2 (GeneID 7186)
- TRAF5; TNF receptor associated factor 5 (GeneID 7188)
- TAB1; TGF-beta activated kinase 1 (MAP3K7) binding protein 1 (GeneID 10454)
- TAB2; TGF-beta activated kinase 1 (MAP3K7) binding protein 2 (GeneID 23118)
- TAB3; TGF-beta activated kinase 1 (MAP3K7) binding protein 3 (GeneID 257397)
- MAP3K7; mitogen-activated protein kinase kinase kinase 7 (GeneID 6885)
- CHUK; conserved helix-loop-helix ubiquitous kinase (GeneID 1147)
- IKBKB; inhibitor of nuclear factor kappa B kinase subunit beta (GeneID 3551)
- IKBKG; inhibitor of nuclear factor kappa B kinase subunit gamma (GeneID 8517)
- NFKBIA; NFKB inhibitor alpha (GeneID 4792)
- NFKB1; nuclear factor kappa B subunit 1 (GeneID 4790)
- RELA; RELA proto-oncogene, NF-kB subunit (GeneID 5970)

## Network maps
- TNF signaling (nt06516)
- Human immunodeficiency virus 1 (HIV-1) (nt06161)

## Pathways
- Human immunodeficiency virus 1 infection (hsa05170)

## Diseases
- HIV infection (H01563)

## References
- Pasquereau S et al. Targeting TNF and TNF Receptor Pathway in HIV-1 Infection: from Immune Activation to Viral Reservoirs. Viruses 9:64 (2017) doi:10.3390/v9040064
- Herbein G and Khan KA. Is HIV infection a TNF receptor signalling-driven disease? Trends Immunol 29:61-7 (2008) doi:10.1016/j.it.2007.10.008
